One subsystem of OptFlux repository model AraGEM, a genome-scale metabolic model of Arabidopsis thaliana: 7 reactions and 81 genes.

1. aspartate aminotransferase, cytoplasmic isozyme 2 / transaminase A (ASP4), EC 2.6.1.1, 2.6.1.5, 2.6.1.57, 2.6.1.9
   L-Phenylalanine + 2-Oxoglutarate_c <=> Phenylpyruvate + L-Glutamate_c  (cytosol)
   Genes: ASP4 [AT1G62800] or HISN6B [AT1G71920] or ASP1 [AT2G30970] or ASP5 [AT4G31990] or ASP3 [AT5G11520] or ASP2 [AT5G19550] or TAT7 [AT5G53970]

2. 4-hydroxyphenylpyruvate dioxygenase (HPD), EC 1.13.11.27
   Phenylpyruvate + Oxygen_c => 2-Hydroxyphenylacetate + CO2_c  (cytosol)
   Genes: PDS1 [AT1G06570]

3. phenylalanine ammonia-lyase 1 (PAL1), EC 4.3.1.24, 4.3.1.25
   L-Phenylalanine <=> trans-Cinnamate + NH3_c  (cytosol)
   Genes: PAL1 [AT2G37040] or PAL4 [AT3G10340] or PAL2 [AT3G53260] or PAL3 [AT5G04230]

4. trans-cinnamate 4-monooxygenase / cinnamic acid 4-hydroxylase (C4H) (CA4H) / cytochrome P450 73 (CYP73) (CYP73A5), EC 1.14.13.11
   trans-Cinnamate + Oxygen_c + NADPH + H+_c => 4-Coumarate + NADP+ + H2O_c  (cytosol)
   Genes: C4H [AT2G30490]

5. copper amine oxidase, putative, EC 1.4.3.21, 1.4.3.4
   Phenethylamine + Oxygen_c + H2O_c => Phenylacetaldehyde + NH3_c + H2O2  (cytosol)
   Genes: AT2G42490 or AT3G43670 or AO1 [AT4G14940]

6. peroxidase, putative, EC 1.11.1.7
   L-Phenylalanine => 2-Phenylacetamide  (cytosol)
   Genes: RCI3 [AT1G05260] or PER4 [AT1G14540] or AT1G14550 or AT1G24110 or AT1G30870 or AT1G34510 or AT1G44970 or AT1G49570 or AT1G68850 or AT1G71695 or AT2G18140 or AT2G18150 or AT2G18980 or AT2G22420 or AT2G24800 or AT2G34060 or AT2G37130 or AT2G38380 or AT2G38390 or AT2G39040 or AT2G41480 or AT2G43480 or AT3G01190 or AT3G03670 or AT3G17070 or AT3G21770 or AT3G28200 or PRXCA [AT3G49110] or PRXCB [AT3G49120] or AT3G49960 or Prx37 [AT4G08770] or AT4G08780 or AT4G11290 or AT4G16270 or AT4G17690 or PRXR1 [AT4G21960] or AT4G26010 or AT4G30170 or AT4G31760 or AT4G33420 or AT4G36430 or AT4G37520 or AT4G37530 or PRX52 [AT5G05340] or PA2 [AT5G06720] or AT5G06730 or AT5G14130 or AT5G15180 or AT5G17820 or AT5G19880 or AT5G19890 or RHS18 [AT5G22410] or AT5G24070 or AT5G40150 or PER64 [AT5G42180] or AT5G47000 or AT5G51890 or AT5G58390 or AT5G58400 or AT5G64100 or AT5G64110 or AT5G64120 or AT5G66390 or RHS19 [AT5G67400]

7. branched chain alpha-keto acid dehydrogenase E2 subunit (din3), EC 2.3.1.-
   Phenylacetyl-CoA + Glycine_c <=> Phenylacetylglycine + CoA_c  (cytosol)
   Genes: CTF7 [AT4G31400]

Genes: ASP4, HISN6B, ASP1, ASP5, ASP3, ASP2, TAT7, PAL1, PAL4, PAL2, PAL3, RCI3, PER4, AT1G14550, AT1G24110, AT1G30870, AT1G34510, AT1G44970, AT1G49570, AT1G68850, AT1G71695, AT2G18140, AT2G18150, AT2G18980, AT2G22420, AT2G24800, AT2G34060, AT2G37130, AT2G38380, AT2G38390, AT2G39040, AT2G41480, AT2G43480, AT3G01190, AT3G03670, AT3G17070, AT3G21770, AT3G28200, PRXCA, PRXCB, AT3G49960, Prx37, AT4G08780, AT4G11290, AT4G16270, AT4G17690, PRXR1, AT4G26010, AT4G30170, AT4G31760, AT4G33420, AT4G36430, AT4G37520, AT4G37530, PRX52, PA2, AT5G06730, AT5G14130, AT5G15180, AT5G17820, AT5G19880, AT5G19890, RHS18, AT5G24070, AT5G40150, PER64, AT5G47000, AT5G51890, AT5G58390, AT5G58400, AT5G64100, AT5G64110, AT5G64120, AT5G66390, RHS19, PDS1, C4H, AT2G42490, AT3G43670, AO1, CTF7

Subsystem: Phenylalanine metabolism